nicotine degradation IV in Streptomyces coelicolor A3(2)
Subsystem of Sco-GEM, a genome-scale metabolic model of Streptomyces coelicolor A3(2). It holds 1 reaction and 2 genes.
The model file names no subsystems; reactions are grouped by the subsystem or pathway that their identifiers have in BiGG, VMH, KEGG or MetaCyc, so a group may be only a fragment of its pathway.

1. nicotine monooxygenase, EC 1.14.13.8
   NADPH + (S)-nicotine + O2 => H2O + NADP+ + nicotine-1'-N-oxide  (cytoplasm)
   Genes: G_SCO0122 or G_SCO7468